RTRAF: pathway-derived functional interactions
Reactome functional interaction network. Organism: Homo sapiens.

- RTRAF is functionally linked, without direction, to [same complex] C2ORF49, DDX1, FAM98B, RTCB, ZBTB8OS.